FOXA1 (Homo sapiens): relations recorded in PhosphoSitePlus

FOXA1 has its phosphorylation controlled by ABL1 [PMID 27883218].